Regulon: Fur regulon
Species: Helicobacter pylori J99
Database: CollecTF
Regulator gene: Q9ZM26

Targets (1):
- jhp0992: site AAGAAAAGATTTACCAAAAAGTGTTAAAAAATGATTACAATAG at NC_000921.1:1102690-1102732, EMSA, RNAse protection, PMID 19399190
